ILVBL
Organism: Homo sapiens
Identifier: A1L0T0
Protein name: 2-hydroxyacyl-CoA lyase 2

Regulation collected from pathway and interaction resources:
Binding partners, no direction known: XRCC6 [HPRD, SPIKE; PMID 16169070]

Intercellular roles and location: intracellular, transmembrane